EC 3.2.1.14: chitinase (BRENDA) (part 5 of 18)
Reaction: Random hydrolysis of N-acetyl-beta-D-glucosaminide (1->4)-beta-linkages in chitin and chitodextrins

Fujita, K.; Shimomura, K.; Yamamoto, K.i.; Yamashita, T.; Suzuki, K. A chitinase structurally related to the glycoside hydrolase family 48 is indispensable for the hormonally induced diapause termination in a beetle (2006), Biochem. Biophys. Res. Commun., 345, 502-507.
Organisms: Gastrophysa atrocyanea
Protein: apap2 (Q1JUL0), apap1 (Q1JUL1) (apap2 (Q1JUL0): isozyme APAP2; leaf beetle, isozyme APAP2; apap1 (Q1JUL1): isozyme APAP1; leaf beetle, isozymes APAP1)
Natural substrates and products: the isozyme APAP1 may play a role in life span regulation and is indispensable for the hormonally induced diapause termination
Substrates and products: chitin + H2O -> ? (colloidal chitin)
Source tissue: larva; expression analysis; stage-dependent expression of isozyme APAP1, expression analysis
pH optimum: 7 (assay at)
Temperature optimum: 25 °C (assay at)
Cloning: isozyme APAP1, DNA and amino acid sequence determination and analysis, phylogenetic tree, expression in female Gastrophysa atrocyanea beetles by microinjection in the intersegmental membrane between metathorax and first abdominal segment; isozyme APAP2, DNA and amino acid sequence determination and analysis, phylogenetic tree, expression in female Gastrophysa atrocyanea beetles by microinjection in the intersegmental membrane between metathorax and first abdominal segment
Names used: active phase-associated protein I; active phase-associated protein II; APAP1; APAP2; APAPI; APAPII; the isozyme belongs to the glycoside hydrolase family 48, GH48

Chou, Y.T.; Yao, S.; Czerwinski, R.; Fleming, M.; Krykbaev, R.; Xuan, D.; Zhou, H.; Brooks, J.; Fitz, L.; Strand, J.; Presman, E.; Lin, L.; Aulabaugh, A.; Huang, X. Kinetic characterization of recombinant human acidic mammalian chitinase (2006), Biochemistry, 45, 4444-4454.
Organisms: Homo sapiens
Protein: CHIA (Q9BZP6) (precursor; gene CHIA)
Reaction and mechanism: chitopentaose + H2O = chitobiose + chitotriose (catalytic reaction mechanism involving Glu119, overview)
Natural substrates and products: chitin + H2O <=> ?; AMCase is important in cytokine Th2-mediated inflammation and is implicated in asthma and allergic disease, inhibition of AMCase results in increased airway inflammation and airway hyperresponsiveness, the enzyme's transglycosylation activity probably is a mechanism in vivo for feedback regulation of the chitinase activity
Substrates and products: (GlcNAc)6 + H2O <=> (GlcNAc)2 + (GlcNAc)3 + (GlcNAc)4 (the enzyme prefers the beta-anomer of chito-oligosaccharides as substrate, cleavage of beta-glycosidic linkages from the non-reducing end primarily by disaccharide units; product: product analysis); 4-methylumbelliferyl beta-N,N',N''-triacetylchitotrioside + H2O -> 4-methylumbelliferol + beta-N,N',N''-triacetylchitotriose (product: product analysis); 4-methylumbelliferyl beta-N,N'-diacetylchitobioside + H2O -> 4-methylumbelliferol + beta-N,N'-diacetylchitobiose (product: product analysis); substrate specificity, overview, AMCase also shows low intrinsic transglycosylation activity, product analysis
Metals and ions: ionic strength modulates substrate cleavage pattern and activity of AMCase with fluorogenic substrates, overview
KM: detailed kinetics of recombinant AMCase, steady-state kinetics,kinetic mechanism
pH optimum: 4-5 (recombinant AMCAse)
pH range: 2-8 (recombinant AMCase is inactive below pH 2.0 and above pH 8.0)
Temperature optimum: 25 °C (assay at)
Cloning: gene CHIA, expression of His-tagged AMCase in CHO cells
Purification: recombinant His-tagged AMCase from CHO cells by nickel affinity and hydrophobic interaction chromatography, and gel filtration
Names used: acidic mammalian chitinase; AMCase; AMCase is a glyco_18_domain-containing protein and a member of glycoside hydrolase family 18; TSA1902

Huang, G.L.; Zahng, D.W.; Zhao, H.J.; Zhang, H.C.; Wang, P.G. Chemo-enzymatic synthesis of 1,4-oxazepanyl sugar as potent inhibitor of chitinase (2006), Bioorg. Med. Chem., 14, 2446-2449.
Organisms: Serratia marcescens
Substrates and products: allyl penta-N-acetyl-chitopentaose + H2O -> ?
Inhibitors (-): (1E)-prop-1-en-1-yl 2-(acetylamino)-4-O-[(2R,5R,6R)-5-(acetylamino)-2-(hydroxymethyl)-1,3-oxazinan-6-yl]-2-deoxy-beta-D-glucopyranosyl-(1-4)-2-(acetylamino)-2-deoxy-beta-D-glucopyranosyl-(1-4)-2-(acetylamino)-2-deoxy-beta-D-glucopyranosyl-(1-4)-beta-D-glucopyranoside (potent inhibition, IC50 is 0.0047 mM, chemo-enzymatic synthesis via allyl penta-N-acetyl-chitopentaose using recombinant NodC from Mesorhizobium loti expressed in Escherichia coli, overview)
IC50: 0.0047 mM for (1E)-prop-1-en-1-yl 2-(acetylamino)-4-O-[(2R,5R,6R)-5-(acetylamino)-2-(hydroxymethyl)-1,3-oxazinan-6-yl]-2-deoxy-beta-D-glucopyranosyl-(1-4)-2-(acetylamino)-2-deoxy-beta-D-glucopyranosyl-(1-4)-2-(acetylamino)-2-deoxy-beta-D-glucopyranosyl-(1-4)-beta-D-glucopyranoside (potent inhibition, IC50 is 0.0047 mM, chemo-enzymatic synthesis via allyl penta-N-acetyl-chitopentaose using recombinant NodC from Mesorhizobium loti expressed in Escherichia coli, overview)
Source tissue: commercial preparation
pH optimum: 5 (assay at)
Temperature optimum: 18 °C (assay at)

Kabir, K.E.; Sugimoto, H.; Tado, H.; Endo, K.; Yamanaka, A.; Tanaka, S.; Koga, D. Effect of Bombyx mori chitiniase against Japanese pine sawyer (Monochamus alternatus) adults as a biopesticide (2006), Biosci. Biotechnol. Biochem., 70, 219-229.
Organisms: Bombyx mori
Natural substrates and products: chitin + H2O -> ? (the enzyme plays a role in pathogen defense and serves as biocontrol agent against the adult Japanese pine sawyer, Monochamus alternatus, oral ingestion of the enzyme by the insect causes high mortality, the enzyme degrades peritrophic membrane chitin in the beetle, but does not affect the midgut epithelium)
Substrates and products: chitin + H2O -> ?
Specific activity: enzyme dose-dependent bark consumption and mortality of Japanese pine sawyer beetles, overview
Subunits: x * 75000
Molecular weight: 75000 Da (x * 75000)
pH optimum: 8 (oral bioassay in Japanese pine sawyer beetles)
Temperature optimum: 25 °C (oral bioassay in Japanese pine sawyer beetles)
Purification: native enzyme by three chromatographical steps
Application: agriculture (the enzyme of Bomby mori can acts as a biopesticide in insects)
Names used: CHI

Aronson, N.N.Jr.; Halloran, B.A Alexeyev, M.F.; Zhou, X.E.; Wang, Y.; Meehan, E.J.; Chen, L.: Mutation of a conserved tryptophan in the chitin-binding cleft of Serratia marcescens chitinase A enhances transglycosylation (2006), Biosci. Biotechnol. Biochem., 70, 243-251.
Organisms: Serratia marcescens
Protein: chiA (P07254)
Reaction and mechanism: chitopentaose + H2O = chitobiose + chitotriose (reaction mechanism, Glu315 is the acid/base during hydrolysis, the side-chain of the preceding Asp313 helps to position the N-acetyl moiety of the glycosyl sugar undergoing hydrolysis correctly, mutation of the conserved Tryp167 in the chitin-binding cleft of chitinase A enhances transglycosylation, transglycosylation reaction scheme, overview)
Natural substrates and products: chitin + H2O -> ?
Substrates and products: 4-nitrophenyl beta-N,N',N'',N'''-tetraacetylchitotetraoside + H2O -> 4-nitrophenol + beta-N,N',N'',N'''-tetraacetylchitotetraose; 4-nitrophenyl beta-N,N',N''-triacetylchitotrioside + H2O -> 4-nitrophenol + beta-N,N',N''-triacetylchitotriose; 4-nitrophenyl beta-N,N'-diacetylchitobioside + H2O -> 4-nitrophenol + beta-N,N'-diacetylchitobiose; chito-oligosaccharides + H2O -> ?; wild-type ChiA and mutant ChiAW167A substrate specificity, product determinations, overview, the enzyme also performs transglycosylation with chito-oligosaccharides as acceptors, overview; N,N',N'',N'''-tetraacetylchitotetraose + H2O -> ?; N,N',N''-triacetylchitotriose + H2O -> ?
Variants: W167A (site-directed mutagenesis, mutation of the conserved tryptophan in the chitin-binding cleft of chitinase A enhances transglycosylation)
Names used: ChiA; chitinase A

Kawase, T.; Yokokawa, S.; Saito, A.; Fuji, T.; Nikaidou, N.; Miyashita, K.; Watanabe, T. Comparison of enzymatic and antifungal properties between family 18 and 19 chitinases from S. coelicolor A3(2) (2006), Biosci. Biotechnol. Biochem., 70, 988-998.
Organisms: Streptomyces coelicolor, Streptomyces coelicolor A3(2)
Protein: 13 genes encoding 11 enzyme from chitinase family 18 and 19, overview [Streptomyces coelicolor, Streptomyces coelicolor A3(2)]
Natural substrates and products: chitin + H2O -> ? [Streptomyces coelicolor, Streptomyces coelicolor A3(2)]; the enzyme plays a role in pathogen defense [Streptomyces coelicolor, Streptomyces coelicolor A3(2)]
Substrates and products: chitin + H2O -> ? (coloidal chitin and glycol chitin prepared from commercial powdered chitin, prawn shell chitin, crystalline beta-chitin, soluble chitin) [Streptomyces coelicolor, Streptomyces coelicolor A3(2)]; chitosan 7B + H2O -> ? (70% deacetylated) [Streptomyces coelicolor, Streptomyces coelicolor A3(2)]; chitin substrate specificities of recombinant isozymes, overview [Streptomyces coelicolor, Streptomyces coelicolor A3(2)]
Specific activity: activity of recombinant isozymes [Streptomyces coelicolor]
pH optimum: the pH optimum depends strongly on the chitin substrate used [Streptomyces coelicolor]; 2 (recombinant isozyme Chi18aC) [Streptomyces coelicolor]; 3-4 (recombinant isozyme Chi18aD) [Streptomyces coelicolor]; 4-8 (recombinant isozyme Chi19F, dependent on substrate) [Streptomyces coelicolor]; 4-6 (recombinant isozyme Chi18bA, dependent on substrate) [Streptomyces coelicolor]
Temperature optimum: 50 °C (recombinant isozymes Chi18bA and Chi19F) [Streptomyces coelicolor]; 60 °C (recombinant isozymes Chi18aC and Chi18aD) [Streptomyces coelicolor]
Temperature range: 30-70 °C (temperature profile of recombinant isozymes, overview) [Streptomyces coelicolor]
Cloning: 13 genes, DNA and amino asequence determination and analysis, expression in Escherichia coli strains JM109 and BL21(DE3), sequence and domain structure comparison, overview [Streptomyces coelicolor]
Purification: recombinant isozymes Chi18bA, Chi19F, Chi18aC and Chi18aD from Escherichia coli strain BL21(DE3) by hydroxyapatite chromatography and dialysis, recombinant isozymes Chi18bA, Chi19F from Escherichia coli strain BL21(DE3) by chitin affinity chromatography and dialysis, all enzyme are lyophilized [Streptomyces coelicolor]
Names used: the enzymes belong to the chitinase families 18, Chi18aC and Chi18aD, and family 19, isozymes Chi18bA and Chi19F [Streptomyces coelicolor]

Lawrence, S.D.; Novak, N.G. Expression of poplar chitinase in tomato leads to inhibition of development in Colorado potato beetle (2006), Biotechnol. Lett., 28, 593-599.
Organisms: Populus trichocarpa x Populus deltoides
Protein: hybrid H11-11, gene win6
Natural substrates and products: the enzyme plays a role in pathogen defense
Activators (+): WIN6 is induced during infestation by gypsy moth Lymantria dispar larvae
Variants: construction of transgenic Lycopersicon esculentum plants, via potato virus X, PVX, transfection, expressing chitinase WIN6 from Populus trichocarpa x Populus deltoides show increased resistance to the Colorado potato beetle, Leptinotarsa decemlineata, and its development in the tomato plants, overview
Cloning: gene win6, expression of WIN6 in tomato plants, Lycopersicon esculentum, via transfection using the potato virus X, PVX, expression levels in transgenic lines, overview
Names used: WIN6

Kzhyshkowska, J.; Mamidi, S.; Gratchev, A.; Kremmer, E.; Schmuttermaier, C.; Krusell, L.; Haus, G.; Utikai, J.; Schledzewski, K.; Scholtze, J.; Goerdt, S. Novel stabilin-1 interacting chitinase-like protein (SI-CLP) is up-regulated in alternatively activated macrophages and secreted via lysosomal pathway (2006), Blood, 107, 3221-3228.
Organisms: Homo sapiens
Substrates and products: SI-CLP shows no chitinase due to the lack of chitin-binding domain, but cytokine activity, the enzyme directly interacts with stabilin-1, which is involved in intracellular sorting of SI-CLP
Activators (+): dexamethasone, cytokine Th2 and interleukin IL-4 strongly up-regulate SI-CLP in macrophages, the effect is suppressed by IFNgamma but not by IL-10
Localisation: endosome (late); extracellular (the enzyme is secreted via lysosomal pathway); lysosome (secretory); SI-CLP expression analysis, colocalization of SI-CLP with stabilin-1 in the trans Golgi network
Source tissue: bronchus (in bronchoalveolar lavage); epithelium; leukocyte (peripheral); lung; macrophage (alternatively activated, lysosomes and endosomes); expression in human cell lines, overview
Subunits: x * 39000-43000, SI-CLP, SDS-PAGE; SI-CLP is lacking the chitin-binding domain
Cloning: stable expression of SI-CLP in H1299 cells, SI-CLP expression analysis in human cell lines, overview
Names used: SI-CLP is a glyco_18_domain-containing protein; SI-CLP; stabilin-1 interacting chitinase-like protein

Apichaisataienchote, B.; Altenbuchner, J.; Buchenauer, H. Isolation and identification of Streptomyces fradiae SU-1 from Thailand and protoplast transformation with the chitinase B gene from Nocardiopsis prasina OPC-131 (2005), Curr. Microbiol., 51, 116-121.
Organisms: Nocardiopsis prasina, Nocardiopsis prasina OPC-131, Streptomyces fradiae, Streptomyces fradiae SU-1
Protein: gene chiB337 [Nocardiopsis prasina, Nocardiopsis prasina OPC-131]; two extracellular isozymes [Streptomyces fradiae, Streptomyces fradiae SU-1]
Natural substrates and products: the enzyme shows antifungal activity against Fusarium moniliforme, overview [Nocardiopsis prasina, Nocardiopsis prasina OPC-131]
Substrates and products: 4-methylumbelliferyl beta-D-N,N'-diacetylchitobioside + H2O -> ? [Streptomyces fradiae, Nocardiopsis prasina, Streptomyces fradiae SU-1, Nocardiopsis prasina OPC-131]
Localisation: extracellular (two extracellular isozymes are secreted to the culture medium) [Streptomyces fradiae]
Subunits: x * 26000, isozyme 1, SDS-PAGE, x * 43000, isozyme 2, SDS-PAGE [Streptomyces fradiae]; x * 31500, recombinant enzyme, SDS-PAGE [Nocardiopsis prasina]
Molecular weight: 26000 Da (x * 26000, isozyme 1, SDS-PAGE, x * 43000, isozyme 2, SDS-PAGE) [Streptomyces fradiae]; 31500 Da (x * 31500, recombinant enzyme, SDS-PAGE) [Nocardiopsis prasina]; 43000 Da (x * 26000, isozyme 1, SDS-PAGE, x * 43000, isozyme 2, SDS-PAGE) [Streptomyces fradiae]
Cloning: gene chiB337, functional expression in Streptomyces fradiae strain SU-1 using the Escherichia coli-Streptomyces shuttle vector pFIS318 for transformation of protoplasts, secretion of chitinases by the recombinant strain, subcloning in Escherichia coli strain JM109 [Nocardiopsis prasina]
Names used: chitinase B [Nocardiopsis prasina]

Dahiya, N.; Tewari, R.; Tiwari, R.P.; Hoondal, G.S. Chitinase production in solid-state fermentation by Enterobacter sp. NRG4 using statistical experimental design (2005), Curr. Microbiol., 51, 222-228.
Organisms: Enterobacter sp., Enterobacter sp. NRG4
Source tissue: chitinase production in solid-state fermentation by strain NRG4 using statistical experimental design, optimization of nutrient levels, selection of substrate wheat bran-to-flake chitin ratio, moisture, inoculum size, and incubation time, overview [Enterobacter sp.]
Application: degradation (the enzyme is used for degradation of chitin-rich waste materials) [Enterobacter sp.]; industry (the enzyme is used for degradation of chitin-rich waste materials) [Enterobacter sp.]

Shinya, T.; Menard, R.; Kozone, I.; Matsuoka, H; Shibuya, N.; Kauffmann, S.; Matsuoka, K.; Saito, M. Novel beta-1,3-, 1,6-oligoglucan elicitor from Alternaria alternata 102 for defense responses in tobacco (2006), FEBS J., 273, 2421-2431.
Organisms: Nicotiana tabacum
Protein: cv. Bright Yellow-2
Natural substrates and products: chitin + H2O -> ? (the enzyme plays a role in pathogen defense)
Substrates and products: chitin + H2O -> ?
Activators (+): purification of an elicitor from Alternaria alternata strain 102 induces TBC-1 in BY-2 cells already at 25 ng/ml, the elicitor does not occur in Alternaria alternata strain IFO 6587, structure determination, MS and NMR analysis, the elicitor is a mixture of beta-1,3- and beta-1,6-oligoglucans mostly with a degree of polymerization between 8 and 17 monomers, it causes a weak oxidative burst in BY-2 cells, but is not cytotoxic
Source tissue: TBY-2 cell
Names used: TBC-1

Bonfirm, S.M.R.C.; Cruz, A.H.S.; Jesuino, R.S.A.; Ulhoa, C.J.; Molinari-Madlum, E.E.W.I.; Soares, C.M.A.; Pereira, M. Chitinase from Paracoccidioides brasiliensis: molecular cloning, structural, phylogenetic, expression and activity analysis (2006), FEMS Immunol. Med. Microbiol., 46, 269-283.
Organisms: Paracoccidioides brasiliensis, Paracoccidioides brasiliensis Pb01 / ATCC MYA 826
Protein: Q5YLC0 (gene cts1) [Paracoccidioides brasiliensis, Paracoccidioides brasiliensis Pb01 / ATCC MYA 826]
Substrates and products: chitin + H2O -> ? (swollen chitin) [Paracoccidioides brasiliensis, Paracoccidioides brasiliensis Pb01 / ATCC MYA 826]
Specific activity: 7.4 µmol/min/mg (enzyme from inducing medium) [Paracoccidioides brasiliensis]; 13.6 µmol/min/mg (enzyme from non-inducing medium) [Paracoccidioides brasiliensis]
Localisation: extracellular (the chitinase is secreted) [Paracoccidioides brasiliensis]
Source tissue: in yeast and in mycelium stage [Paracoccidioides brasiliensis]
Subunits: secondary structure analysis, peptide mapping [Paracoccidioides brasiliensis]
Temperature optimum: 37 °C (assay at) [Paracoccidioides brasiliensis]
Cloning: gene cts1 from yeast cells, cDNA library construction, DNA and amino acid sequence determination and analysis, phylogenetic analysis, expression in Escherichia coli strain XL1-Blue [Paracoccidioides brasiliensis]

Daimon, T.; Katsuma, S.; Iwanaga, M.; Kang, W.; Shimada, T. The BmChi-h gene, a bacterial-type chitinase gene of Bombyx mori, encodes a functional exochitinase that plays a role in the chitin degradation during the molting process (2005), Insect Biochem. Mol. Biol., 35, 1112-1123.
Organisms: Agrius convolvuli, Antheraea pernyi, Bombyx mori, Mythimna separata, Ostrinia furnacalis, Samia cynthia
Protein: AcChi-h (Q4AE58) [Agrius convolvuli]; ApChi-h (Q4AE61) [Antheraea pernyi]; 100141460 (Q869E2) (gene Chi-h encodes an exochitinase, the organism also contains an endochitinase) [Bombyx mori]; PsChi-h (Q4AE57) (i.e. Mythimna separata) [Mythimna separata]; OfChi-h (Q4AE59) [Ostrinia furnacalis]; ScChi-h (Q4AE60) [Samia cynthia]
Natural substrates and products: Chi-h plays a role in the chitin degradation during the molting process [Bombyx mori]
Substrates and products: 4-methylumbelliferyl beta-N,N',N''-triacetylchitotrioside + H2O -> 4-methylumbelliferol + beta-N,N',N''-triacetylchitotriose [Bombyx mori]; 4-methylumbelliferyl beta-N,N'-diacetylchitobioside + H2O -> 4-methylumbelliferol + beta-N,N'-diacetylchitobiose [Bombyx mori]; 4-methylumbelliferyl beta-N-acetyl-D-glucosamine + H2O -> 4-methylumbelliferol + beta-N-acetyl-D-glucosamine [Bombyx mori]; chitin oligosaccharides + H2O -> N-acetyl glucosamine (glycol chitin assay method, (GlcNAc)1-6) [Bombyx mori]
Variants: D306N (site-directed mutagenesis using different sets of primers, the mutant enzyme shows reduced activity and high pH sensitivity compared to the wild-type enzyme) [Bombyx mori]; D306N/D310Q (site-directed mutagenesis using different sets of primers, inactive mutant) [Bombyx mori]; D310Q (site-directed mutagenesis using different sets of primers, inactive mutant) [Bombyx mori]
pH optimum: 4 (exochitinase mutant D306N) [Bombyx mori]; 6.2 (wild-type exochitinase) [Bombyx mori]
Temperature optimum: 25 °C (assay at, with fluorescent substrates) [Bombyx mori]; 37 °C (assay at, with chitin substrates) [Bombyx mori]
Cloning: DNA and amino acid sequence determination and analysis, phylogenetic analysis [Antheraea pernyi, Ostrinia furnacalis, Agrius convolvuli, Mythimna separata, Samia cynthia]; gene Chi-h, DNA and amino acid sequence determination and analysis, phylogenetic analysis, expression of His-tagged wild-type and mutant Chi-h in Spodoptera frugiperda Sf9 cells using the Autographa californica nucleopolyhedrovirus for transfection constructed in a Bac-to-Bac system [Bombyx mori]
Purification: recombinant His-tagged wild-type and mutant Chi-h from Sf9 insect cells by metal affinity chromatography and dialysis [Bombyx mori]
Names used: bacterial-type chitinase [Bombyx mori]; Chi-h [Antheraea pernyi, Ostrinia furnacalis, Agrius convolvuli, Mythimna separata, Bombyx mori, Samia cynthia]; exochitinase [Bombyx mori]

Bierbaum, S.; Superti-Furga, A.; Heinzmann, A. Genetic polymorphisms of chitotriosidase in Caucasian children with bronchial asthma (2006), Int. J. Immunogenet., 33, 201-204.
Organisms: Homo sapiens
Natural substrates and products: chitin + H2O -> ? (substrate of CHITI1 and AMCase, the polysaccharide is contained in many human parasites)
Substrates and products: chitin + H2O -> ? (substrate of CHITI1 and AMCase)
Variants: A442G (isolation and analysis of the naturally occurring polymorphism of isozyme CHIT1 from Caucasian children with bronchial asthma and adult control individuals, the mutation does not play a major role in development of asthma in children); G102S (isolation and analysis of the naturally occurring polymorphism of isozyme CHIT1 from Caucasian children with bronchial asthma and adult control individuals, the mutation does not play a major role in development of asthma in children)
Cloning: CHIT1, DNA and amino acid sequence determination and analysis
Names used: acid mammalian chitinase; AMCase; CHIT1; chitotriosidase

Chern, J.T; Chao, Y.P. Chitin-binding domain based immobilization of D-hydantoinase (2005), J. Biotechnol., 117, 267-275.
Organisms: Niallia circulans, Niallia circulans WL-12
Natural substrates and products: chitin + H2O -> ? [Niallia circulans, Niallia circulans WL-12]
Variants: construction of a chimeric fusion protein consisting of chitin-binding domain ChBD of chitinase A1 C-terminally fused to D-hydantoinase [Niallia circulans]
Subunits: the chitin-binding domain ChBD comprises 45 amino acid residues and exhibits high specificity for chitin [Niallia circulans]
Cloning: chitin-binding domain ChBD of chitinase A1 is C-terminally fused to D-hydantoinase, expression of the chimeric fusion protein in Escherichia coli as soluble protein [Niallia circulans]
Application: molecular biology (the chitin-binding domain ChBD of Bacillus circulans strain WL-12 chitinase A1 is useful in the immobilization of D-hydantoinase on chitin beads for usage as long-life biocatalyst with high tolerance for heat, overview) [Niallia circulans]
Names used: chitinase A1 [Niallia circulans]

Balde, J.A.; Francisco, R.; Queiroz, A.; Regalado, A.P.; Ricardo, C.P.; Veloso, M.M. Immunolocalization of a class III chitinase in two muskmelon cultivars reacting differently to Fusarium oxysporum f. sp. melonis (2006), J. Plant Physiol., 163, 19-25.
Organisms: Cucumis melo
Protein: cv. Galia and Bredor
Natural substrates and products: the class III enzymes of cultivars Galia and Bredor react differently to Fusarium oxysporum f. sp. melonis attack at roots, cultivar Bredor is resistant to the pathogen, while Galia is not, phenotype, overview
Activators (+): chitinase II is induced upon wounding in both cultivars, and upon pathogen attack in sensitive plants oc cultivar Galia, no enzyme is detected in unwounded plants and in uninfected plants of the resistant cultivar Bredor, overview
Source tissue: root; stem
Names used: chitinase III; class III chitinase

Fedatto, L.M.; Silva-Stenico, M.E.; Etchegaray, A.; Pacheco, F.T.H.; Rodrigues, L.M.; Tsai, S.M. Detection and characterization of protease secreted by the plant pathogen Xylella fastidiosa (2006), Microbiol. Res., 161, 263-272.
Organisms: Xylella fastidiosa
Protein: plant pathogen, strains 9713 and Temecula in Vinis sp., and strains 9a5c, SR3, and SR28 in Citrus sp., secreted serine- and metallo-protease with chitinase activity
Natural substrates and products: the secreted protease of Xylella fastidiosa also exhibits chitinase and beta-1,3-glucanase activity
Substrates and products: substrate specificity: the secreted serine- and metallo-protease of Xylella fastidiosa also exhibits chitinase and beta-1,3-glucanase activity, overview
Metals and ions: effects of cations on protease activity of the enzyme, overview
Inhibitors (-): effects of inhibitors on protease activity of the enzyme, overview
Localisation: extracellular (the enzyme is secreted)
pH optimum: 7 (protease activity)
Temperature optimum: 30 °C (protease activity)

Frettinger, P.; Herrmann, S.; Lapeyrie, F.; Oelmüller, R.; Buscot, F. Differential expression of two class III chitinases in two types of roots in Quercus robur during pre-mycorrhizal interactions with Piloderma croceum (2006), Mycorrhiza, 16, 219-223.
Organisms: Quercus robur
Protein: two class III isozymes
Natural substrates and products: isozyme ChitIII-1 is involved in symbiosis ontogenesis in lateral roots and show enhanced expression in pre-mycorrhizal stage, isozyme ChitIII-1 is not expressed in principal roots, while isozyme ChitIII-2 is not regulated in all roots, overview
Source tissue: root (two isozymes, differential expression in lateral and principal roots during pre-mycorrhizal interactions with ectomycorrhizal fungus Piloderma croceum, overview)
Cloning: expression analysis of two class III isozymes ChitIII-1 and ChitIII-2 in roots
Names used: ChitIII-1; ChitIII-2; class III chitinase

Assenga, S.P.; You, M.; Shy, C.H.; Yamagishi, J.; Sakaguchi, T.; Zhou, J.; Kibe, M.K.; Xuan, X.; Fujisaki, K. The use of a recombinant baculovirus expressing a chitinase from the hard tick Haemphysalis longicornis and its potential application as a bioacaricide for tick control (2006), Parasitol. Res., 98, 111-118.
Organisms: Haemaphysalis longicornis
Protein: hard tick, strain Okayama
Temperature range: effects of temperature of recombinant enzyme in transfected Spodoptera frugiperda Sf9 cells, overview
Cloning: expression of His-tagged enzyme in Spodoptera frugiperda Sf9 cells using the baculovirus transfection system, method optimization, overview
Purification: recombinant His-tagged enzyme from insect Sf9 cells by metal affinity chromatography

Li, H.Y.; Yang, G.D.; Shu, H.R.; Yang, Y.T.; Ye, B.X.; Nishida, I.; Zheng, C.C. Colonization by the arbuscular mycorrhizal fungus Glomus versiforme induces a defense response against the root-knot nematode Meloidogyne incognita in the grapevine (Vitis amurensis Rupr.), which includes transcriptional activation of the class III chitinase gene VCH3 (2006), Plant Cell Physiol., 47, 154-163.
Organisms: Diversispora versiformis
Protein: arbiscular mycorrhizal fungus inoculated in roots of grapevine, Vitis amurensis, gene VCH3
Natural substrates and products: chitin + H2O -> ?; the enzyme is involved and effective in defense response to pathogens, gene VCH3 of the arbuscular mycorrhizal fungus Glomus versiforme, colonizing in Vitis amurensis, is transcriptionally induced in defense response of the grapevine host against the root-knot nematode Meloidogyne incognita, colonization of grapevine has no effects on fungus growth nor on root growths
Variants: constitutive expression of VCH3 in transgenic tobacco confers resistance to the transgenic plants against the root-knot nematode Meloidogyne incognita, but has no mutual effects
Cloning: gene VCH3, isolation of VCH3 gene promoter, constitutive expression in transgenic tobacco ubiquitously in roots under control of the CMV S35 promoter
Names used: class III chitinase

Arora, M.; Chen, L.; Paglia, M.; Gallagher, I.; Allen, J.E.; Vyas, Y.M.; Ray, A.; Ray, P. Simvastatin promotes Th2-type responses through the induction of the chitinase family member Ym1 in dendritic cells (2006), Proc. Natl. Acad. Sci. USA, 103, 7777-7782.
Organisms: Mus musculus
Protein: BALB/c mice, STAT-6-/- mice, and IL-4Ralpha-/- mice
Natural substrates and products: simvastatin promotes Th2-type responses through the induction of Ym1 in dendritic cells, mechanism, overview
Substrates and products: Ym1 is a lectin with heparin-binding characteristics and belongs to the chitinase family, but does not show chitinase activity
Activators (+): simvastatin and Th-2 cytokins induces expression of Ym1 in dendritic cells and macrophages, respectively
Localisation: extracellular (Ym1 is expressed on the plasma membrane and secreted); plasma membrane (Ym1 is expressed on the plasma membrane and secreted)
Source tissue: bone marrow; dendritic cell (from spleen); Ym1 belongs to the chitinase family; spleen
Names used: B220; Ym1

McCafferty, H.R.K.; Moore, P.H.; Zhu, Y.J. Improved Carica papaya tolerance to carmine spider mite by the expression of Manduca sexta chitinase transgene (2006), Transgenic Res., 15, 337-347.
Organisms: Manduca sexta
Protein: tobacco hornworm, gene MSCH
Natural substrates and products: chitin + H2O -> ?
Substrates and products: chitin + H2O -> ? (commercial labeled carboxymethyl chitin substrate)
Variants: improved Carica papaya tolerance to carmine spider mite by the expression of Manduca sexta chitinase transgene
pH optimum: 6.8 (assay at)
Temperature optimum: 37 °C (assay at)
Cloning: gene MSCH, expression in Carica papaya leaves by microprojectile bombardment, using a gene gun, of embryonic calli derived from hypocotyls of the cultivar Kapoho, DNA sequence determination in transgenic lines
Application: agriculture (improved Carica papaya tolerance to carmine spider mite by the expression of Manduca sexta chitinase transgene)

Vellicce, G.R.; Ricci, J.C.D.; Hernandez, L.; Castagnaro, A.P. Enhanced resistance to Botrytis cinerea mediated by the transgenic expression of the chitinase gene ch5B in strawberry (2006), Transgenic Res., 15, 57-68.
Organisms: Phaseolus vulgaris
Protein: gene ch5B
Natural substrates and products: chitin + H2O <=> ?
Variants: transgenic strawberry plants expressing the gene ch5B of Phaseolus vulgaris in leaves, in addition to recombinant glucanase and thaumatin-like protein from Nicotiana tabacum, show high levels of resistance to the gray mold disease caused by Botrytis cinerea, but no increased resistance to Colletrichum acutatum, the etiological agent of the anthracnose disease, overview
pH optimum: 5 (assay at)
Temperature optimum: 37 °C (assay at)
Cloning: gene ch5B, expression in strawberry, Fragaria sp. cv. Pajaro, using the Agrobacterium tumefaciens strain LBA4404 transfection system
Names used: CH5B

Mine, S.; Nakamura, T.; Hirata, K.; Ishikawa, K.; Hagihara, Y.; Uegaki, K. Crystallization and X-ray diffraction analysis of a catalytic domain of hyperthermophilic chitinase from Pyrococcus furiosus (2006), Acta Crystallogr. Sect. F, 62, 791-793.
Organisms: Pyrococcus furiosus
Protein: PF1233 (Q8U1H5)
Crystal structure: catalytic domain of chitinase recombinantly expressed in Escherichia coli, hanging-drop vapour diffusion method, resolution of 1.50 A. The crystals belong to space group P2(1)2(1)2(1), with unit-cell parameters a = 90.0, b = 92.8, c = 107.2 A
Purification: catalytic domain of chitinase recombinantly expressed in Escherichia coli

Kuo, C.Y.; Wu, Y.J.; Hsieh, Y.C.; Guan, H.H.; Tsai, H.J.; Lin, Y.H.; Huang, Y.C.; Liu, M.Y.; Li, Y.K.; Chen, C.J. Purification, crystallization and preliminary X-ray crystallographic analysis of chitinase from Bacillus cereus NCTU2 (2006), Acta Crystallogr. Sect. F, 62, 916-919.
Organisms: Bacillus cereus, Bacillus cereus NCTU2
Protein: NCTU2 [Bacillus cereus, Bacillus cereus NCTU2]
Subunits: x * 36000, SDS-PAGE [Bacillus cereus]; x * 36236, ESIMS analysis [Bacillus cereus]
Molecular weight: 36000 Da (x * 36000, SDS-PAGE) [Bacillus cereus]; 36236 Da (x * 36236, ESIMS analysis) [Bacillus cereus]
Crystal structure: hanging-drop vapour-diffusion method. According to the diffraction of chitinase crystals at 1.10 A resolution, the crystal belongs to space group P2(1), with unit-cell parameters a = 50.79, b = 48.79, c = 66.87 A, beta = 99.31°. There is one chitinase molecule in the asymmetric unit, with a solvent content of 43.4% [Bacillus cereus]
Names used: ChiNCTU2 [Bacillus cereus]